Phosphatidylserine (S. typhimurium) (cpd29726) in ModelSEED biochemistry

BiGG ps2_ST

Formed in:
- L-Serine + 0.02 CDP diacylglycerol (S. typhimurium) <=> CMP + H+ + 0.02 Phosphatidylserine (S. typhimurium) (rxn30521)
Consumed in:
- H+ + 0.02 Phosphatidylserine (S. typhimurium) <=> CO2 + 0.02 Phosphatidylethanolamine (S. typhimurium) (rxn30520)